slc6a6b (ZFIN:ZDB-GENE-030131-3077)
GO-CAM causal activity model. Organism: Danio rerio.

Annotated activities:
- slc6a6b acts causally upstream of or within taurine transmembrane transport [direct assay: PMID 18407297]
- slc6a6b has taurine:sodium symporter activity [direct assay: PMID 18407297]